Organism: Escherichia coli (strain K12 / DH10B)

Sub-pathway: D-glyceraldehyde 3-phosphate and glycerone phosphate from D-tagatose 6-phosphate
Step 2 of 2: D-tagatose-1,6-bisphosphate aldolase subunit GatY, gene gatY (ECDH10B_2249), UniProt B1X7I7, EC 4.1.2.40
  D-tagatofuranose 1,6-bisphosphate = D-glyceraldehyde 3-phosphate + dihydroxyacetone phosphate [RHEA:22948]
  Cofactors: Zn(2+)
  Evidence for the pathway: by sequence model
Step 2 of 2: D-tagatose-1,6-bisphosphate aldolase subunit KbaY, gene kbaY (ECDH10B_3310), UniProt B1XGU9, EC 4.1.2.40
  D-tagatofuranose 1,6-bisphosphate = D-glyceraldehyde 3-phosphate + dihydroxyacetone phosphate [RHEA:22948]
  Cofactors: Zn(2+)
  Evidence for the pathway: by sequence model
Step 2 of 2: D-tagatose-1,6-bisphosphate aldolase subunit KbaZ, gene kbaZ (ECDH10B_3305), UniProt B1XGU5
  Function: Component of the tagatose-1,6-bisphosphate aldolase KbaYZ that is required for full activity and stability of the Y subunit. Could have a chaperone-like function for the proper and stable folding of KbaY. When expressed alone, KbaZ does not show any aldolase activity.
  Evidence for the pathway: by sequence model

Pathway: D-tagatose 6-phosphate degradation (carbohydrate metabolism) in Escherichia coli (strain K12 / DH10B).
